Candidate Homo sapiens genes, from OCR of the figure and alias matching: CD44, FAT4, NF2, FRMD6, MST1, SAV1, ECD, LATS1, LATS2, RHO, SCRIB, BIRC5, AREG, TEAD1, TEAD2, TEAD4, TEAD3, CAT

Caption: An overview of the mammalian Hippo pathway. Hippo pathway members shown inside the red dashed box are considered the core components of the Hippo pathway. Members with an asterisk are those known to have alternative splicing variants. Dashed arrows indicate unknown mechanisms.
Paper: Alternative Splicing in the Hippo Pathway—Implications for Disease and Potential Therapeutic Targets. Sean Porazinski, et al. Genes (Basel). 2018 Mar;9(3):161. PMC5867882, F2
Pathway figure: Mammalian Hippo pathway
